(3R,12betaS)-3,7,8-trihydroxy-3-methyl-4,12beta-dihydro-2H-tetraphene-1,6-dione (cpd23658) in ModelSEED biochemistry

formula C19H15O5, charge -1, mass 323.0; SMILES C[C@]1(O)CC(=O)c2c([cH-]c(=O)c3c(O)c4c(O)cccc4cc23)C1; InChIKey FRMYNQJNVDBAAR-LJQANCHMSA-N

MetaCyc CPD-12956

Formed in:
- H2O [inside] + ATP [inside] + (3R,12betaS)-3,7,8-trihydroxy-3-methyl-4,12beta-dihydro-2H-tetraphene-1,6-dione [inside] => ADP [inside] + Phosphate [inside] + H+ [inside] + (3R,12betaS)-3,7,8-trihydroxy-3-methyl-4,12beta-dihydro-2H-tetraphene-1,6-dione [outside] (rxn18727, EC 3.6.3.44)